Rhotekin (gene RTKN, UniProt Q9BST9, HMDBP08570, locus 2p13.1)

Organism: Homo sapiens
General function: Involved in signal transduction
Specific function: Mediates Rho signaling to activate NF-kappa-B and may confer increased resistance to apoptosis to cells in gastric tumorigenesis. May play a novel role in the organization of septin structures
Domains: PH (PF00169), HR1 (PF02185)

Associated metabolites:
Guanosine triphosphate

Gene Ontology:
Component: cell part; intracellular
Process: regulation of cellular process; signal transduction; regulation of biological process; biological regulation

References:
PMID 15489334, PMID 18669648, PMID 19369195, PMID 10940294, PMID 10873388, PMID 15480428, PMID 16007136